Circadian Clock-Controlled Checkpoints in the Pathogenesis of Complex Disease
Circadian Clock-Controlled Checkpoints in the Pathogenesis of Complex Disease. Min-Dian Li, et al. Front Genet. 2021;12:721231. PMC8452875, F7

Clock-controlled checkpoints in the placenta. Placental inflammation and trophoblastic hypoxia are promoted by the CLOCK-HIF-1α signaling pathway during the active phase and suppressed through the melatonin-superoxide dismutase (SOD)-catalase (CAT) signaling pathway during the rest phase. However, the exact relationship between circadian genes and melatonin remains unclear. Melatonin can also elevate plasma insulin and subsequently increase fatty acid biosynthesis in the placenta.

Possible Homo sapiens genes, matched automatically to the figure's text: BMAL1, CLOCK, CAT, SIRT1
